Reaction: n-Alkanal + 2 Oxidized flavodoxin + Pimelyl-[acyl-carrier protein] + 3 H2O = 2 Reduced flavodoxin + Acyl-[acyl-carrier protein] + 3 O2
Not balanced or not checked.

The same reaction in each source database:
- ModelSEED: 3 O2 + Acyl-[acyl-carrier protein] + 2 Reduced flavodoxin = 3 H2O + 2 Oxidized flavodoxin + n-Alkanal + Pimelyl-[acyl-carrier protein]

Names: acyl-[acyl-carrier protein],reduced-flavodoxin:oxygen oxidoreductase (pimeloyl-[acyl-carrier protein] forming)
EC numbers: 1.14.15.12 (Transferred entry: 1.14.14.46)
Source identifiers: ModelSEED rxn40022
MetaNetX MNXR183291
